Curated chemical-gene interactions, Comparative Toxicogenomics Database
Organism: Rattus norvegicus

The compound results in decreased activity of protein:
- Cat (PMID 27823922)

Interactions in context:
- alpha-Tocopherol affects the reaction [the compound results in decreased activity of CAT protein] (PMID 27823922)

Effects on cell and tissue processes:
- alpha-Tocopherol affects the reaction [[the compound co-treated with Copper Sulfate] results in increased acid phosphatase activity], in Testis (PMID 27823922)
- [the compound co-treated with Copper Sulfate] results in increased acid phosphatase activity, in Testis (PMID 27823922)
- alpha-Tocopherol affects the reaction [[Copper Sulfate co-treated with the compound] results in decreased glutathione biosynthetic process], in Testis (PMID 27823922)
- alpha-Tocopherol affects the reaction [the compound results in decreased glutathione biosynthetic process], in Testis (PMID 27823922)
- [the compound co-treated with Copper Sulfate] results in decreased glutathione biosynthetic process, in Testis (PMID 27823922)
- the compound results in decreased glutathione biosynthetic process, in Testis (PMID 27823922)
- alpha-Tocopherol affects the reaction [[Copper Sulfate co-treated with the compound] results in increased glutathione hydrolase activity], in Testis (PMID 27823922)
- alpha-Tocopherol affects the reaction [the compound results in increased glutathione hydrolase activity], in Testis (PMID 27823922)
- [Copper Sulfate co-treated with the compound] results in increased glutathione hydrolase activity, in Testis (PMID 27823922)
- the compound results in increased glutathione hydrolase activity, in Testis (PMID 27823922)
- [the compound co-treated with Copper Sulfate] results in decreased glutathione peroxidase activity, in Testis (PMID 27823922)
- the compound results in decreased glutathione peroxidase activity, in Testis (PMID 27823922)
- [the compound co-treated with Copper Sulfate] results in decreased glutathione transferase activity, in Testis (PMID 27823922)
- the compound results in decreased glutathione transferase activity, in Testis (PMID 27823922)
- alpha-Tocopherol affects the reaction [[Copper Sulfate co-treated with the compound] results in increased lactate dehydrogenase activity], in Testis (PMID 27823922)
- alpha-Tocopherol affects the reaction [the compound results in increased lactate dehydrogenase activity], in Testis (PMID 27823922)
- [Copper Sulfate co-treated with the compound] results in increased lactate dehydrogenase activity, in Testis (PMID 27823922)
- the compound results in increased lactate dehydrogenase activity, in Testis (PMID 27823922)
- the compound results in increased lipid catabolic process, in Testis (PMID 27823922)
- alpha-Tocopherol affects the reaction [[Copper Sulfate co-treated with the compound] results in decreased superoxide dismutase activity], in Testis (PMID 27823922)
- alpha-Tocopherol affects the reaction [the compound results in decreased superoxide dismutase activity], in Testis (PMID 27823922)
- [the compound co-treated with Copper Sulfate] results in decreased superoxide dismutase activity, in Testis (PMID 27823922)
- the compound results in decreased superoxide dismutase activity, in Testis (PMID 27823922)
- [the compound co-treated with Copper Sulfate] results in decreased testosterone biosynthetic process, in Testis (PMID 27823922)
- the compound results in decreased testosterone biosynthetic process, in Testis (PMID 27823922)

Compound: flubendiamide (MeSH C508762)
